Curated chemical-gene interactions, Comparative Toxicogenomics Database
Organism: Rattus norvegicus

The compound results in increased expression of mRNA:
- A2m, Cyp2b1, Cyp2b2, Fgb, Il6, Il6r, Odc1, Orm1 (PMID 11779202)
- Aco1, Fth1, Hamp, Il1b, Ireb2, Tnf (PMID 17417667)
- Fgg, Hp, Pzp2 (PMID 14757319)
- Igfbp1 (PMID 16044259)
- Mst1 (PMID 8074719)

The compound results in decreased expression of mRNA:
- Acsl1, Arf4, Ca3, Cyp2c11, Cyp2c23, Hsd11b1, Jund, Nr2f6, Rab3b, Tk1 (PMID 16044259)
- Heph, Hfe, Slc40a1 (PMID 17417667)
- Alb (PMID 14757319)

The compound results in increased expression of protein:
- Fgg, Hp, Orm1, Pzp2 (PMID 14757319)
- Ifng, Il1b, Tnf (PMID 17417667)
- Cyss (PMID 7686006)
- Il6 (PMID 12207160)

The compound affects the expression of mRNA:
- Cybrd1, Hjv, Slc11a2, Tf, Tfr2, Tfrc (PMID 17417667)

The compound results in decreased expression of protein:
- Alb (PMID 14757319)
- Lhb (PMID 12207160)

The compound results in increased expression of protein alternative form:
- Pomc (PMID 12207160)

Interactions in context:
- the compound inhibits the reaction [CGB3 protein results in increased abundance of Testosterone] (PMID 12207160)
- astressin B inhibits the reaction [the compound results in increased expression of POMC protein alternative form] (PMID 12207160)

Effects on cell and tissue processes:
- the compound results in increased acute-phase response, in Liver (PMID 14757319)
- the compound results in increased acute-phase response, in Serum (PMID 14757319)
- the compound results in increased acute-phase response, in Hindlimb (PMID 17417667)
- the compound results in decreased iron ion homeostasis, in Serum (PMID 17417667)
- the compound results in decreased iron ion homeostasis, in Liver (PMID 17417667)
- [the compound results in decreased iron ion homeostasis] which results in decreased abundance of Iron, in Serum (PMID 17417667)
- [the compound results in decreased iron ion homeostasis] which results in increased abundance of Iron, in Liver (PMID 17417667)
- the compound results in increased positive regulation of corticosterone secretion, in Serum (PMID 14757319)

Compound: Turpentine (MeSH D014425)
